NFKBIE (nuclear factor of kappa light polypeptide gene enhancer in B-cells inhibitor, epsilon)
Signalling relations curated in SPIKE. Organism: Homo sapiens.

- Member of: IkB (family)
- Interacts with: NFKBIE [PMID 14743216]; NFKBIE [PMID 14743216]; HSPA1L (Y2H) [PMID 17145710]; CAD (Y2H) [PMID 17145710]; C1QBP (Y2H) [PMID 14743216, 17145710]; HSPA9 (Y2H) [PMID 14743216, 17145710]; BTRC [PMID 14743216]; HSPA1A (Y2H) [PMID 17145710]; VCP (Y2H) [PMID 17145710]; RUVBL2 (Y2H) [PMID 14743216, 17145710]; ANKRD28 (Y2H) [PMID 14743216, 17145710]; TUBB [PMID 14743216]; ARHGEF2 (Y2H) [PMID 14743216, 17145710]; BAG2 (Y2H) [PMID 17145710]; TUBA3C (Y2H) [PMID 14743216, 17145710]; PPP6R3 [PMID 14743216]; UACA (Y2H) [PMID 14743216, 17145710]; PSME3 (Y2H) [PMID 17145710]; ANKHD1 (Y2H) [PMID 17145710]; IKBKG (Y2H) [PMID 14743216, 17145710]; IARS1 (Y2H) [PMID 17145710]; SKP1 (Y2H) [PMID 14743216, 17145710]; EPRS1 (Y2H) [PMID 17145710]; CHUK (Y2H) [PMID 14743216, 17145710]; HSP90AB1 [PMID 14743216]
- Interacts with: FBXW11 (Y2H) [PMID 14743216, 17145710]; GLUL [PMID 14743216]; HSP90AA1 (Y2H) [PMID 14743216, 17145710]; NFKB1 (Y2H) [PMID 9315679, 14743216, 17145710]; SFPQ (Y2H) [PMID 14743216, 17145710]; JUP (IP) [PMID 16189514]; HSPA5 (Y2H) [PMID 14743216, 17145710]; SNAP91 [PMID 14743216]; HSPA8 (Y2H) [PMID 14743216, 17145710]; CLTC (Y2H) [PMID 14743216, 17145710]; IL1A (IP) [PMID 16189514]; PSMA5 (Y2H) [PMID 17145710]; PPP6R2 (Y2H) [PMID 14743216, 17145710]; REL (Y2H) [PMID 9135156, 14743216, 17145710]; RELB (Y2H) [PMID 14743216, 17145710]; RELA (Y2H) [PMID 9315679, 14743216, 17145710]; RARS1 (Y2H) [PMID 17145710]; TIMM50 [PMID 14743216]; ANKRD17 (Y2H) [PMID 14743216, 17145710]; PPP6R1 (Y2H) [PMID 14743216, 17145710]; PRKDC (Y2H) [PMID 14743216, 17145710]; PPP6C (Y2H) [PMID 14743216, 17145710]; PRIM1 [PMID 14743216]; CUL1 (Y2H) [PMID 14743216, 17145710]; NFKB2 (Y2H) [PMID 9135156, 14743216, 17145710]